Surf6 (MGI:MGI:98447)
GO-CAM causal activity model. Organism: Mus musculus.

Annotated activities:
- Surf6 acts causally upstream of or within ribosome biogenesis [PMID 16855206]
Other statements:
- Surf6 (located in nucleolus (part of oocyte)) [PMID 16855206]
- Surf6 (located in nucleoplasm (part of oocyte)) [PMID 16855206]